dihydrofolate
Rattus norvegicus, Comparative Toxicogenomics Database, MeSH C010920

Dihydrofolate results in decreased activity of protein:
- Slc19a1 (PMID 14612385)

Interactions in context:
- dihydrofolate inhibits the reaction [SLC19A1 protein affects the transport of Methotrexate] (PMID 14612385)
